ModelSEED model template for archaea, version 6

A template lists the reactions a draft metabolic model receives: conditional reactions when a genome encodes the functional roles of a complex, universal and spontaneous reactions always, gap-filling reactions only when needed for growth.

6304 conditional, 2255 gapfilling, 11 universal, 31 spontaneous reactions.

GramNegativeBiomass: mass fractions protein 0.6256, rna 0.2202, dna 0.0332, lipid 0.0533, cellwall 0.01, cofactor 0.0577; growth-associated ATP 40. Components: L-Alanine 0.0960395 (protein); L-Arginine 0.055307 (protein); L-Asparagine 0.0450725 (protein); L-Aspartate 0.0450725 (protein); L-Cysteine 0.01712 (protein); L-Glutamine 0.0492072 (protein); L-Glutamate 0.0492072 (protein); Glycine 0.114544 (protein); L-Histidine 0.0177181 (protein); L-Isoleucine 0.054316 (protein); L-Leucine 0.0842331 (protein); L-Lysine 0.0641573 (protein); L-Methionine 0.0287383 (protein); L-Phenylalanine 0.0346331 (protein); L-Proline 0.0413306 (protein); L-Serine 0.0403396 (protein); L-Threonine 0.0474302 (protein); L-Tryptophan 0.0106273 (protein); L-Tyrosine 0.0257825 (protein); L-Valine 0.0791245 (protein); UDP-glucose -1 (cellwall); UDP-galactose -1 (cellwall); UDP-N-acetyl-D-galactosamine -1 (cellwall); UDPglucuronate -1 (cellwall); dATP -1 (dna); dCTP -1 (dna); dGTP -1 (dna); TTP -1 (dna); CTP -0.199971 (rna); GTP -0.322216 (rna); UTP -0.215922 (rna); ATP -0.261891 (rna); archaetidylethanolamine -1 (lipid); 1-saturated archaetidyl-1D-myo-inositol 3-phosphate -1 (lipid); 2,3-O-diphytanyl-sn-glycero-1-phospho-myo-inositol -1 (lipid); 2,3-O-phytanyl-sn-glycero-1-phosphoethanolamine -1 (lipid); archaetidylserine -1 (lipid); 2,3-O-phytanyl-sn-glycero-1-phosphoserine -1 (lipid); CoM -1 (cofactor); Coenzyme F420-3 -1 (cofactor); Calomide -1 (cofactor); HTP -1 (cofactor); Tetrahydrofolate -1 (cofactor); Acetyl-CoA -1 (cofactor); CoA -1 (cofactor); NAD -1 (cofactor); NADH -1 (cofactor); NADP -1 (cofactor); NADPH -1 (cofactor); Succinyl-CoA -1 (cofactor); methanofuran b -1 (cofactor); Putrescine -1 (cofactor); Spermidine -1 (cofactor); ADP -1 (cofactor); ACP -1 (cofactor); Phosphate -1 (cofactor); ATP -1 (energy); Biomass 1 (other)

Reactions by pathway: Acridone alkaloid biosynthesis (3); Aflatoxin biosynthesis (2); Alanine, aspartate and glutamate metabolism (31); Amino Acids and Derivatives (36); Amino sugar and nucleotide sugar metabolism (89); Aminobenzoate degradation (69); Anthocyanin biosynthesis (43); Arachidonic acid metabolism (55); Arginine and proline metabolism (102); Ascorbate and aldarate metabolism (39); Atrazine degradation (21); Benzoate degradation (59); Benzoxazinoid biosynthesis (6); Betalain biosynthesis (5); Biosynthesis of 12-, 14- and 16-membered macrolides (44); Biosynthesis of ansamycins (7); Biosynthesis of siderophore group nonribosomal peptides (4); Biosynthesis of type II polyketide products (18); Biosynthesis of unsaturated fatty acids (32); Biosynthesis of vancomycin group antibiotics (9); Biotin metabolism (11); Bisphenol degradation (11); Brassinosteroid biosynthesis (13); Butanoate metabolism (36); C5-Branched dibasic acid metabolism (18); Caffeine metabolism (34); Caprolactam degradation (20); Carbohydrates (122); Carbon fixation in photosynthetic organisms (10); Carbon fixation pathways in prokaryotes (11); Carotenoid biosynthesis (52); Cell Wall and Capsule (54); Chloroalkane and chloroalkene degradation (16); Chlorocyclohexane and chlorobenzene degradation (60); Citrate cycle (TCA cycle) (7); Clavulanic acid biosynthesis (7); Clustering-based subsystems (62); Cofactors, Vitamins, Prosthetic Groups, Pigments (25); Cyanoamino acid metabolism (24); Cysteine and methionine metabolism (55); D-Alanine metabolism (3); D-Arginine and D-ornithine metabolism (8); D-Glutamine and D-glutamate metabolism (7); DDT degradation (12); Dioxin degradation (19); Diterpenoid biosynthesis (39); Dormancy and Sporulation (1); Drug metabolism - cytochrome P450 (39); Drug metabolism - other enzymes (34); Ether lipid metabolism (24); Ethylbenzene degradation (10); Experimental Subsystems (220); Fatty Acids, Lipids, and Isoprenoids (131); Fatty acid biosynthesis (50); Fatty acid degradation (30); Fatty acid elongation (11); Flavone and flavonol biosynthesis (39); Flavonoid biosynthesis (67); Fluorobenzoate degradation (30); Folate biosynthesis (27); Fructose and mannose metabolism (43); Furfural degradation (1); Galactose metabolism (46); Geraniol degradation (19); Glucosinolate biosynthesis (31); Glutathione metabolism (31); Glycerolipid metabolism (15); Glycerophospholipid metabolism (39); Glycine, serine and threonine metabolism (56); Glycolysis / Gluconeogenesis (20); Glycosphingolipid biosynthesis - ganglio series (6); Glyoxylate and dicarboxylate metabolism (65); Histidine metabolism (38); Indole alkaloid biosynthesis (36); Inositol phosphate metabolism (42); Insect hormone biosynthesis (12); Isoflavonoid biosynthesis (45); Isoquinoline alkaloid biosynthesis (61); Limonene and pinene degradation (22); Linoleic acid metabolism (11); Lipoic acid metabolism (4); Lipopolysaccharide biosynthesis (22); Lysine biosynthesis (31); Lysine degradation (51); Membrane Transport (45); Metabolism of Aromatic Compounds (2); Metabolism of xenobiotics by cytochrome P450 (61); Methane metabolism (67); Miscellaneous (1); Monoterpenoid biosynthesis (37); Motility and Chemotaxis (1); N-Glycan biosynthesis (3); Naphthalene degradation (42); Nicotinate and nicotinamide metabolism (58); Nitrogen Metabolism (11); Nitrogen metabolism (21); Nitrotoluene degradation (17); Novobiocin biosynthesis (11); Nucleosides and Nucleotides (9); One carbon pool by folate (21); Other (3); Other reactions (2855); Pantothenate and CoA biosynthesis (24); Penicillin and cephalosporin biosynthesis (16); Pentose and glucuronate interconversions (62); Pentose phosphate pathway (28); Peptidoglycan biosynthesis (12); Phenylalanine metabolism (58); Phenylalanine, tyrosine and tryptophan biosynthesis (40); Phenylpropanoid biosynthesis (50); Phosphonate and phosphinate metabolism (15); Phosphorus Metabolism (4); Polycyclic aromatic hydrocarbon degradation (46); Polyketide sugar unit biosynthesis (21); Porphyrin and chlorophyll metabolism (107); Primary bile acid biosynthesis (39); Propanoate metabolism (44); Protein Metabolism (1); Purine metabolism (138); Puromycin biosynthesis (7); Pyrimidine metabolism (110); Pyruvate metabolism (54); Regulation and Cell signaling (1); Respiration (16); Retinol metabolism (23); Riboflavin metabolism (21); Selenocompound metabolism (8); Sesquiterpenoid and triterpenoid biosynthesis (28); Sphingolipid metabolism (35); Starch and sucrose metabolism (36); Steroid biosynthesis (38); Steroid degradation (4); Steroid hormone biosynthesis (96); Stilbenoid, diarylheptanoid and gingerol biosynthesis (4); Streptomycin biosynthesis (18); Stress Response (55); Styrene degradation (13); Sulfur Metabolism (19); Sulfur metabolism (23); Taurine and hypotaurine metabolism (12); Terpenoid backbone biosynthesis (37); Tetracycline biosynthesis (3); Thiamine metabolism (21); Toluene degradation (29); Transport (602); Tropane, piperidine and pyridine alkaloid biosynthesis (26); Tryptophan metabolism (78); Tyrosine metabolism (89); Ubiquinone and other terpenoid-quinone biosynthesis (46); Valine, leucine and isoleucine biosynthesis (18); Valine, leucine and isoleucine degradation (34); Virulence (22); Vitamin B6 metabolism (36); Xylene degradation (34); Zeatin biosynthesis (23); alpha-Linolenic acid metabolism (26); beta-Alanine metabolism (16)